Organism: Serratia proteamaculans (strain 568)

Member: Undecaprenyl phosphate-alpha-4-amino-4-deoxy-L-arabinose arabinosyl transferase, gene arnT (Spro_2158), UniProt A8GDR9, EC 2.4.2.43
  4-amino-4-deoxy-alpha-L-arabinopyranosyl di-trans,octa-cis-undecaprenyl phosphate + lipid IVA = lipid IIA + di-trans,octa-cis-undecaprenyl phosphate.
  Location: Cell inner membrane; Multi-pass membrane protein
  Function: Catalyzes the transfer of the L-Ara4N moiety of the glycolipid undecaprenyl phosphate-alpha-L-Ara4N to lipid A. The modified arabinose is attached to lipid A and is required for resistance to polymyxin and cationic antimicrobial peptides.
  Evidence for the pathway: by sequence model

Pathway: 4-amino-4-deoxy-beta-L-arabinose-lipid A biosynthesis (lipopolysaccharide metabolism) in Serratia proteamaculans (strain 568).
